Organism: Homo sapiens

Complexes listed under this subunit:
[this subunit], JAK3 [KEGG-MEDICUS]
[this subunit], TYK2 [KEGG-MEDICUS]
PTPN1, [this subunit] [PDB; PDB:8exj]
[this subunit], IL10RA [PDB; PDB:5ixi]
[this subunit], IFNLR1 [PDB; PDB:5ixd, PDB:5l04]
[this subunit] x4 [PDB; PDB:6tpf, PDB:6n7c, PDB:6rse, PDB:4l00, PDB:5e1e, PDB:5khw, PDB:6rsh, PDB:4e5w]

Subunit: JAK1